ARRB1
Type: protein
Organism: Homo sapiens
Identifier: P49407
Protein name: Beta-arrestin-1

Targets:
- ARRB1 up-regulates KIF3A by binding. PMID 18497258
- ARRB1 down-regulates the activity of SLC9A5 by relocalization. PMID 21296876